Compound: Isometamidium chloride
KEGG compound C11201

[Properties]
Formula: C28H26N7. Cl
Exact mass: 495.1938
Mol weight: 496.0059

[Cross-references]
CAS: 34301-55-8
PubChem: 13382
ChEBI: 6028
NIKKAJI: J244.514J
